A lipid-related gene of Macaca mulatta (LIPID MAPS Proteome Database).

EC Number: 2.3.1.181
Catalytic Activity: Octanoyl-[acyl-carrier-protein] + protein = protein N(6)-(octanoyl)lysine + [acyl-carrier-protein].
Function: Catalyzes the transfer of endogenously produced octanoic acid from octanoyl-acyl-carrier-protein onto the lipoyl domains of lipoate-dependent enzymes. Lipoyl-ACP can also act as a substrate although octanoyl-ACP is likely to be the physiological substrate.
Pathway: Protein modification; protein lipoylation via endogenous pathway; protein N(6)-(lipoyl)lysine from octanoyl-[acyl-carrier- protein]: step 1/2.
Similarity: Belongs to the LipB family.
Subcellular Location: Mitochondrion
KEGG pathways: Lipoic acid metabolism; Metabolic pathways
GO function: lipoyl(octanoyl) transferase activity (IEA); octanoyltransferase activity (IEA)
GO process: cellular protein modification process (IEA); lipoate biosynthetic process (IEA)
GO component: mitochondrion (IEA)
Domains: Biotin/lipoate A/B protein ligase; Octanoyltransferase

This is LIPT2, lipoyl(octanoyl) transferase 2 (putative) (Macaca mulatta).